(3-chloro-2,4,6-trihydroxyphenyl)hexan-1-one (cpd38975) in ModelSEED biochemistry

formula C12H15ClO4, charge 0; SMILES CCCCCC(=O)c1c(O)cc(O)c(Cl)c1O; InChIKey OTRYFPNTAFPSBU-UHFFFAOYSA-N

Synonyms: 2-chloro-4-hexanoyl-3,5-dihydroxyphenolate; Cl-THPH(1-); chloro-THPH(1-)

ChEBI 152555

Formed in:
- O2 + H+ + Cl- + FADH2 + 2,4,6-trihydroxyphenylhexan-1-one => 2 H2O + FAD + (3-chloro-2,4,6-trihydroxyphenyl)hexan-1-one (rxn55666)
Consumed in:
- O2 + Cl- + FADH2 + (3-chloro-2,4,6-trihydroxyphenyl)hexan-1-one => 2 H2O + FAD + (3,5-dichloro-2,4,6-trihydroxyphenyl)hexan-1-one (rxn55667)